enabled by VPS501 Scer
GO-CAM causal activity model. Organism: Saccharomyces cerevisiae S288C.
Gene products: CPX-3231, IML1, VPS501

Activities:
1. protein binding, enabled by VPS501 [direct assay: PMID 35098628]
   input: IML1 [PMID 35098628]; CPX-3231 [PMID 35098628]
   occurs in: vacuolar membrane [PMID 35098628]
   part of: regulation of TORC1 signaling [PMID 35098628]

2. phosphatidylinositol-3-phosphate binding, enabled by VPS501 [direct assay: PMID 35098628]
   occurs in: vacuolar membrane [PMID 35098628]
   part of: regulation of TORC1 signaling [PMID 35098628]

3. phosphatidylserine binding, enabled by VPS501 [direct assay: PMID 35098628]
   occurs in: vacuolar membrane [PMID 35098628]
   part of: regulation of TORC1 signaling [PMID 35098628]